Organism: Pseudomonas aeruginosa PAO1
Location: Cytoplasmic
General function: metabolic process, oxidation-reduction process
Specific function: oxidoreductase activity, oxidoreductase activity, acting on the aldehyde or oxo group of donors, NAD or NADP as acceptor

Reactions:
2-Me-Branched-234-Sat-FALD + NAD+ + Water => 2-Me-Branched-234-Sat-FA + NADH + Hydrogen ion
Odd-Straight-Chain-234-Sat-FALD + NAD+ + Water => Odd-Straight-Chain-234-Sat-FA + NADH + Hydrogen ion
Aldehydes + NAD+ + Water => Carboxylates + NADH + Hydrogen ion
Aldehydes + NADP+ + Water => Carboxylates + NADPH + Hydrogen ion

Gene Ontology:
Function: oxidoreductase activity; oxidoreductase activity, acting on the aldehyde or oxo group of donors, NAD or NADP as acceptor
Process: metabolic process; oxidation-reduction process

Protein: probable aldehyde dehydrogenase (PA4189)